Curated chemical-gene interactions, Comparative Toxicogenomics Database
Organism: Mus musculus

Interactions in context:
- the compound binds to and results in increased activity of NR1I2 protein (PMID 21115097)

Compound: indanofan (MeSH C464480)
